# GAP
Organism: Homo sapiens
Source: Wang, function

Members (19):
- ARFGAP1, ARHGAP1, ARHGAP32, ARHGAP4, ARHGAP5, ARHGAP6, CHN1, IQGAP1, NF1, RALBP1, RAP1GAP, RASA1, RASA4, RASGRP1, RASGRP3, RGS19, RGS4, SIPA1, TSC2